Curated chemical-gene interactions, Comparative Toxicogenomics Database
Organism: organism not stated

The compound results in increased activity of protein:
- TRPA1, TRPV3 (PMID 19135721)

Interactions in context:
- the compound binds to and results in increased activity of TRPA1 protein (PMID 20086034)

Effects on cell and tissue processes:
- the compound results in increased negative regulation of cell population proliferation, in Cells (PMID 30662405)

Compound: carvacrol (MeSH C073316)
